SCUBE2
Organism: Homo sapiens
Protein name: Signal peptide, CUB and EGF-like domain-containing protein 2

Ligands in cell-cell communication lists:
SHH (Sonic hedgehog protein): listed by CellTalkDB, LIANA consensus; PMID 19480626